NF2 (Homo sapiens): relations recorded in PhosphoSitePlus

NF2 has its phosphorylation controlled by AKT1 [PMID 11703924, 11719502, 11782491, 14724586, 14981079, 15378014 and 50 more]; AKT2 [PMID 18071304, 21712546, 21750658, 23186163, 23312004, 23749302 and 5 more]; AKT3 [PMID 18071304, 21712546, 21750658, 23186163, 23312004, 23749302 and 5 more]; PAK1 [PMID 11703924, 11719502, 11782491, 14724586, 14981079, 15378014 and 49 more]; PAK2 [PMID 11703924, 11719502, 11782491, 14724586, 14981079, 15378014 and 49 more]; PRKACA [PMID 11703924, 11719502, 11782491, 14724586, 14981079, 15378014 and 50 more].